protein mono-ADP-ribosyltransferase 6/8
KEGG ortholog K15258
Symbol: PARP6_8
EC: 2.4.2.-

[Functional classification]
KEGG Orthology (KO) > Not Included in Pathway or Brite > Unclassified: metabolism > Enzymes with EC numbers

[Genes in model organisms]
Homo sapiens (human): PARP6, PARP8
Mus musculus (house mouse): Parp8, Parp6
Rattus norvegicus (rat): Parp8, Parp6
Danio rerio (zebrafish): parp6b, parp8

[Cross-references]
GO: 1990404

[References]
Rouleau M et al. PARP inhibition: PARP1 and beyond. Nat Rev Cancer 10:293-301 (2010) doi:10.1038/nrc2812
Kleine H et al. Substrate-assisted catalysis by PARP10 limits its activity to mono-ADP-ribosylation. Mol Cell 32:57-69 (2008) doi:10.1016/j.molcel.2008.08.009
